# L-fucose mutarotase
EC 5.1.3.29
Class: Isomerases > Racemases and epimerases > Acting on carbohydrates and derivatives
Systematic name: L-fucose 1-epimerase
Also called: FucU; fucose mutarotase; FucM

## Reaction
* alpha-L-fucopyranose = beta-L-fucopyranose

## Reactions in KEGG
* alpha-L-Fucopyranose <=> beta-L-Fucopyranose (R10764)

## Substrates
* alpha-L-fucopyranose

## Products
* beta-L-fucopyranose

## Comment
* This enzyme shows no 1-epimerase activity with D-glucose, L-rhamnose and D-fucose (cf. EC 5.1.3.3, aldose 1-epimerase) [1].

## Orthologs
* L-fucose mutarotase (fucU, FUOM, K02431): human FUOM; E. coli fucU
* L-fucose mutarotase (K29028)

## History
* EC 5.1.3.29 created 2014

## References
* Ryu KS et al. NMR application probes a novel and ubiquitous family of enzymes that alter monosaccharide configuration. J Biol Chem 279:25544-8 (2004) PMID:15060078
* Park D et al. Characterization and role of fucose mutarotase in mammalian cells. Glycobiology 17:955-62 (2007) PMID:17602138
